# UDP
KEGG glycan G10619
Also called: Uridine 5'-diphosphate; (UDP)1

Properties
- Composition: (UDP)1

Reactions
- UDP-N-acetyl-D-glucosamine + G00025 <=> UDP + G00209 (R05901, EC 2.4.1.146)
- UDP-N-acetyl-D-glucosamine + Galactosylgloboside <=> UDP + G00102 (R05902, EC 2.4.1.-)
- UDP-D-galactose + G00102 <=> UDP + G00103 (R05903, EC 2.4.1.-)
- UDP-N-acetyl-D-galactosamine + [Protein]-L-serine <=> UDP + Tn antigen (R05907, EC 2.4.1.41)
- UDP-D-galactose + Tn antigen <=> UDP + Thomsen-Friedenreich antigen (R05908, EC 2.4.1.122)
- UDP-N-acetyl-D-glucosamine + Tn antigen <=> UDP + G00028 (R05909, EC 2.4.1.147)
- UDP-N-acetyl-D-glucosamine + Tn antigen <=> UDP + G00031 (R05910, EC 2.4.1.102, 2.4.1.148)
- UDP-N-acetyl-D-glucosamine + Thomsen-Friedenreich antigen <=> UDP + G00025 (R05912, EC 2.4.1.102)
- UDP-N-acetyl-D-glucosamine + G00028 <=> UDP + G00029 (R05915, EC 2.4.1.148)
- UDP-N-acetyl-D-glucosamine + 1-Phosphatidyl-D-myo-inositol <=> UDP + G00143 (R05916, EC 2.4.1.198)
- UDP-D-xylose + [Protein]-L-serine <=> UDP + G00154 (R05925, EC 2.4.2.26, 2.4.2.63)
- UDP-D-galactose + G00154 <=> UDP + G00155 (R05926, EC 2.4.1.133)
- UDP-D-galactose + G00155 <=> UDP + G00156 (R05927, EC 2.4.1.134)
- UDP-D-glucuronate + G00156 <=> UDP + G00157 (R05928, EC 2.4.1.135)
- UDP-N-acetyl-D-galactosamine + G00157 <=> UDP + G00158 (R05929, EC 2.4.1.174)
- UDP-N-acetyl-D-glucosamine + G00157 <=> UDP + G00162 (R05930, EC 2.4.1.223)
- UDP-D-glucuronate + G00158 <=> UDP + G00159 (R05931, EC 2.4.1.226)
- UDP-N-acetyl-D-galactosamine + G00159 <=> UDP + G00160 (R05932, EC 2.4.1.175)
- UDP-D-glucuronate + G00160 <=> UDP + G00180 (R05933, EC 2.4.1.226)
- UDP-N-acetyl-D-galactosamine + G00180 <=> UDP + G00161 (R05934, EC 2.4.1.175)
- UDP-D-glucuronate + G00162 <=> UDP + G00163 (R05935, EC 2.4.1.225)
- UDP-N-acetyl-D-glucosamine + G00163 <=> UDP + G00164 (R05936, EC 2.4.1.224)
- UDP-N-acetyl-D-galactosamine + Lactosylceramide <=> UDP + GA2 (R05938, EC 2.4.1.92)
- UDP-N-acetyl-D-galactosamine + GM3 <=> UDP + GM2 (R05939, EC 2.4.1.92)
- UDP-D-galactose + GM2 <=> UDP + GM1 (R05941, EC 2.4.1.62)
- UDP-N-acetyl-D-galactosamine + GD3 <=> UDP + GD2 (R05946, EC 2.4.1.92)
- UDP-D-galactose + GD2 <=> UDP + GD1b (R05948, EC 2.4.1.62)
- UDP-N-acetyl-D-galactosamine + GT3 <=> UDP + GT2 (R05952, EC 2.4.1.92)
- UDP-D-galactose + GT2 <=> UDP + GT1c (R05953, EC 2.4.1.62)
- UDP-D-galactose + GA2 <=> UDP + Asialo-GM1 (R05956, EC 2.4.1.62)
- UDP-D-galactose + Lactosylceramide <=> UDP + Globotriaosylceramide (R05960, EC 2.4.1.228)
- UDP-N-acetyl-D-galactosamine + Globotriaosylceramide <=> UDP + Globoside (R05962, EC 2.4.1.79)
- UDP-D-galactose + Globoside <=> UDP + Galactosylgloboside (R05964, EC 2.4.1.-)
- UDP-N-acetyl-D-galactosamine + Globoside <=> UDP + Forssman antigen (R05965, EC 2.4.1.88)
- UDP-N-acetyl-D-glucosamine + N-Acetyl-D-glucosaminyldiphosphodolichol <=> UDP + N,N'-Chitobiosyldiphosphodolichol (R05970, EC 2.4.1.141)
- UDP-N-acetyl-D-glucosamine + Lactosylceramide <=> UDP + Lc3Cer (R05971, EC 2.4.1.206)
- UDP-N-acetyl-D-glucosamine + nLc6Cer <=> UDP + nLc7Cer (R05974, EC 2.4.1.149)
- UDP-N-acetyl-D-glucosamine + Paragloboside <=> UDP + nLc5Cer (R05975, EC 2.4.1.149, 2.4.1.163)
- UDP-D-galactose + Lc3Cer <=> UDP + Paragloboside (R05977, EC 2.4.1.275, 2.4.1.-)
- UDP-D-galactose + Paragloboside <=> UDP + IV3Gala-nLc4-Cer (R05978, EC 2.4.1.87)
- UDP-N-acetyl-D-glucosamine + G00012 <=> UDP + G00013 (R05983, EC 2.4.1.101)
- UDP-N-acetyl-D-glucosamine + G00014 <=> UDP + G00015 (R05985, EC 2.4.1.143)
- UDP-N-acetyl-D-glucosamine + G00015 <=> UDP + G00019 (R05986, EC 2.4.1.144)
- UDP-N-acetyl-D-glucosamine + G00015 <=> UDP + G00020 (R05987, EC 2.4.1.145)
- 2 UDP-D-galactose + Core fucose <=> 2 UDP + G00017 (R05989, EC 2.4.1.38)
- UDP-N-acetyl-D-glucosamine + G00020 <=> UDP + G00021 (R05991, EC 2.4.1.155)
- UDP-N-acetyl-D-glucosamine + G00021 <=> UDP + G00022 (R05992, EC 2.4.1.201)
- UDP-D-galactose + Lc3Cer <=> UDP + Lc4Cer (R06006, EC 2.4.1.86)
- UDP-N-acetyl-D-galactosamine + GM3 <=> UDP + G00176 (R06011, EC 2.4.1.-)
- UDP-N-acetyl-D-glucosamine + Paragloboside <=> UDP + G00174 (R06013, EC 2.4.1.150)
- UDP-N-acetyl-D-glucosamine + G00172 <=> UDP + G07376 (R06014, EC 2.4.1.138)
- UDP-D-xylose + G00015 <=> UDP + G00179 (R06016, EC 2.4.2.38)
- 1,3-beta-D-Glucan(n) + UDP-D-glucose <=> 1,3-beta-D-Glucan(n+1) + UDP (R06020, EC 2.4.1.34)
- UDP-D-galactose + G00077 <=> UDP + iso-nLc8Cer (R06021, EC 2.4.1.-)
- 1,4-beta-D-Glucan(n) + UDP-D-glucose <=> 1,4-beta-D-Glucan(n+1) + UDP (R06023, EC 2.4.1.12)
- beta-1,4-Poly-N-acetyl-D-glucosamine(n) + UDP-N-acetyl-D-glucosamine <=> beta-1,4-Poly-N-acetyl-D-glucosamine(n+1) + UDP (R06028, EC 2.4.1.16)
- UDP-D-galactose + IV2Fuc-nLc4Cer <=> UDP + Type II B antigen (R06029, EC 2.4.1.37)
- UDP-D-galactose + nLc5Cer <=> UDP + nLc6Cer (R06033, EC 2.4.1.-)
- UDP-D-glucose + D-Fructose <=> Sucrose + UDP (R06036, EC 2.4.1.13)
- UDP-D-glucose + D-Glucose 6-phosphate <=> UDP + Trehalose 6-phosphate (R06043, EC 2.4.1.15)
- 1,3-alpha-D-Glucan(n) + UDP-D-glucose <=> 1,3-alpha-D-Glucan(n+1) + UDP (R06045, EC 2.4.1.183)
- 1,4-alpha-D-Glucan(n) + UDP-D-glucose <=> 1,4-alpha-D-Glucan(n+1) + UDP (R06051, EC 2.4.1.11)
- UDP-D-galactose + N-Acetyl-D-glucosamine <=> N-Acetyllactosamine + UDP (R06055, EC 2.4.1.90)
- UDP-D-glucose + N-Acetyl-D-glucosaminyldiphosphoundecaprenol <=> UDP + beta-D-Glucosyl-1,4-N-acetyl-D-glucosaminyldiphosphoundecaprenol (R06062, EC 2.4.1.188)
- UDP-D-galactose + D-Glucose <=> Lactose + UDP (R06067, EC 2.4.1.22)
- n UDP-N-acetyl-D-glucosamine + n UDP-D-glucuronate <=> Hyaluronic acid + 2n UDP (R06068, EC 2.4.1.212)
- Pectic acid(n) + UDP-D-galacturonate <=> Pectic acid(n+1) + UDP (R06072, EC 2.4.1.43)
- UDP-D-glucose + D-Fructose 6-phosphate <=> UDP + Sucrose 6'-phosphate (R06073, EC 2.4.1.14)
- Xylan(n) + UDP-D-xylose <=> Xylan(n+1) + UDP (R06083, EC 2.4.2.24)
- UDP-D-galactose + nLc7Cer <=> UDP + nLc8Cer (R06097, EC 2.4.1.-)
- UDP-N-acetyl-D-mannosamine + N-Acetyl-alpha-D-glucosaminyl-diphospho-ditrans,octacis-undecaprenol <=> N-Acetyl-beta-D-mannosaminyl-(1->4)-N-acetyl-alpha-D-glucosaminyl-diphospho-ditrans,octacis-undecaprenol + UDP (R06129, EC 2.4.1.187)
- Sucrose + UDP-D-galactose <=> Planteose + UDP (R06130, EC 2.4.1.167)
- N-Acetyllactosamine + UDP-D-galactose <=> Linear B type 2 trisaccharide + UDP (R06145, EC 2.4.1.87)
- UDP-N-acetyl-D-galactosamine + IV2Fuc-Lc4Cer <=> UDP + Type IA glycolipid (R06167, EC 2.4.1.40)
- UDP-D-galactose + IV2Fuc-Lc4Cer <=> UDP + Type IB glycolipid (R06168, EC 2.4.1.37)
- UDP-D-galactose + Lc4Cer <=> UDP + G00038 (R06169, EC 2.4.1.87)
- G10551 + UDP-N-acetyl-D-glucosamine <=> G10550 + UDP (R06172, EC 2.4.1.227)
- G10552 + UDP-N-acetyl-D-glucosamine <=> G10553 + UDP (R06173, EC 2.4.1.227)
- G10556 + UDP-N-acetyl-D-glucosamine <=> G10555 + UDP (R06174, EC 2.4.1.227)
- G10558 + UDP-D-glucose <=> G10559 + UDP (R06181, EC 2.4.1.53)
- G10558 + UDP-N-acetyl-D-glucosamine <=> G10560 + UDP (R06182, EC 2.4.1.70)
- UDP-N-acetyl-D-galactosamine + IV2Fuc-nLc4Cer <=> UDP + Type II A antigen (R06187, EC 2.4.1.40)
- UDP-N-acetyl-D-glucosamine + nLc6Cer <=> UDP + G00077 (R06189, EC 2.4.1.150)
- UDP-D-galactose + VI2Fuc-nLc6 <=> UDP + G00083 (R06190, EC 2.4.1.37)
- UDP-N-acetyl-D-galactosamine + G00074 <=> UDP + Type IIIAb (R06191, EC 2.4.1.40)
- UDP-D-galactose + G00072 <=> UDP + G00073 (R06192, EC 2.4.1.-)
- UDP-N-acetyl-D-galactosamine + VI2Fuc-nLc6 <=> UDP + G00072 (R06193, EC 2.4.1.40)
- UDP-N-acetyl-D-galactosamine + Type IIIH glycolipid <=> UDP + Type IIIA glycolipid (R06197, EC 2.4.1.40)
- UDP-D-galactose + Type II A antigen <=> UDP + Gal-TypeIIA glycolipid (R06198, EC 2.4.1.-)
- UDP-D-galactose + G10534(n) <=> G10534(n+1) + UDP (R06210)
- UDP-D-galactose + myo-Inositol <=> UDP + Galactinol (R06214, EC 2.4.1.123)
- UDP-D-glucose + alpha-D-Glucose 6-phosphate <=> UDP + Trehalose 6-phosphate (R06226, EC 2.4.1.15)
- Galactosylceramide + UDP-D-galactose <=> Galabiosylceramide + UDP (R06234, EC 2.4.1.-)
- UDP-D-glucose + N-Acylsphingosine <=> UDP + Glucosylceramide (R06275, EC 2.4.1.80)
- Glucosylceramide + UDP-D-galactose <=> Lactosylceramide + UDP (R06276, EC 2.4.1.274)
- UDP-D-galactose + N-Acylsphingosine <=> UDP + Galactosylceramide (R06277, EC 2.4.1.47)
- n UDP-D-galacturonate <=> n UDP + Pectin (R06278, EC 2.4.1.43)
- G02047 + 2 UDP-N-acetyl-D-glucosamine <=> G06302 + 2 UDP (R07131, EC 2.4.1.-)
- UDP-N-acetyl-D-galactosamine + Sda antigen - related compound <=> UDP + Sda antigen (R07609, EC 2.4.1.165, 2.4.1.-)
- UDP-N-acetyl-D-galactosamine + G00388 <=> UDP + G05309 (R07610, EC 2.4.1.244)
- UDP-N-acetyl-D-galactosamine + G05309 <=> UDP + G00704 (R07611, EC 2.4.1.244)
- UDP-N-acetyl-D-galactosamine + G00025 <=> UDP + G13023 (R07614, EC 2.4.1.313)
- UDP-N-acetyl-D-galactosamine + G01977 <=> UDP + G13024 (R07615, EC 2.4.1.-)
- UDP-N-acetyl-D-galactosamine + G01941 <=> UDP + G13025 (R07616, EC 2.4.1.-)
- UDP-D-galactose + G00025 <=> UDP + G11136 (R07617, EC 2.4.1.-)
- UDP-N-acetyl-D-glucosamine + G13027 <=> UDP + G13026 (R07619, EC 2.4.1.-)
- UDP-N-acetyl-D-glucosamine + G13026 <=> UDP + G13028 (R07621, EC 2.4.1.-)
- UDP-N-acetyl-D-glucosamine + G00015 <=> UDP + G10818 (R07622, EC 2.4.1.-)
- UDP-N-acetyl-D-glucosamine + G00015 <=> UDP + G13030 (R07623, EC 2.4.1.-)
- UDP-N-acetyl-D-glucosamine + G10818 <=> UDP + G13029 (R07624, EC 2.4.1.-)
- UDP-N-acetyl-D-glucosamine + G13030 <=> UDP + G13029 (R07625, EC 2.4.1.-)
- UDP-D-galactose + G00031 <=> UDP + G00032 (R07628, EC 2.4.1.-)
- UDP-D-xylose + G13051 <=> UDP + G03532 (R09290, EC 2.4.2.42)
- UDP-N-acetyl-D-glucosamine + G13052 <=> UDP + G13053 (R09296, EC 2.4.1.222)
- UDP-D-galactose + G13053 <=> UDP + G13054 (R09299, EC 2.4.1.-)
- UDP-N-acetyl-D-glucosamine + [Protein]-L-serine <=> UDP + G12573 (R09304, EC 2.4.1.255)
- UDP-D-glucose + [Protein]-L-serine <=> UDP + G13051 (R09315, EC 2.4.1.376)
- UDP-D-glucose + G13052 <=> UDP + G10981 (R09316, EC 2.4.1.-)
- UDP-D-galactose + G10770 <=> UDP + G13057 (R09320, EC 2.4.1.-)
- G00164 + UDP-D-glucuronate <=> G00165 + UDP (R10138, EC 2.4.1.225)
- G00165 + UDP-N-acetyl-D-glucosamine <=> G13062 + UDP (R10139, EC 2.4.1.224)
- UDP-D-galactose + Lactosylceramide <=> UDP + iGb3-Cer (R11320, EC 2.4.1.87)
- UDP-N-acetyl-D-galactosamine + iGb3-Cer <=> UDP + iGb4-Cer (R11321, EC 2.4.1.79)
- UDP-N-acetyl-D-galactosamine + iGb4-Cer <=> UDP + G02977 (R11322, EC 2.4.1.88)
- UDP-D-galactose + Paragloboside <=> UDP + IV4Gala-nLc4-Cer (R11375, EC 2.4.1.228)
- UDP-D-galactose + Globoside <=> UDP + IV4-alpha-Gal-Gb4Cer (R11376, EC 2.4.1.228)
- UDP-D-galactose + NORint <=> UDP + NOR2 antigen (R11377, EC 2.4.1.228)
- UDP-N-acetyl-D-galactosamine + Paragloboside <=> UDP + PX2 (R11378, EC 2.4.1.79)
- UDP-N-acetyl-D-galactosamine + IV4-alpha-Gal-Gb4Cer <=> UDP + NORint (R11379, EC 2.4.1.79)
- UDP-N-acetyl-D-glucosamine + G13027 <=> UDP + G13087 (R11407, EC 2.4.1.312)
- UDP-alpha-D-galactofuranose + Rhamnosyl-N-acetyl-glucosaminyl-decaprenyl diphosphate <=> UDP + Glycolipid 3 (R12078, EC 2.4.1.287)
- UDP-alpha-D-galactofuranose + Glycolipid 3 <=> UDP + Glycolipid 4 (R12079, EC 2.4.1.287)
- UDP-alpha-D-galactofuranose + Glycolipid 4 <=> UDP + Glycolipid 5 (R12080, EC 2.4.1.288)
- UDP-D-xylose + G13094 <=> UDP + G13095 (R12244, EC 2.4.2.61)
- G13087 + UDP-N-acetyl-D-galactosamine <=> O-mannose core M3 + UDP (R12292, EC 2.4.1.313)
- G13095 + UDP-D-glucuronate <=> G13096 + UDP (R12296, EC 2.4.1.-)
- G13096 + UDP-D-xylose <=> G13097 + UDP (R12297, EC 2.4.2.-)
- G13097 + UDP-D-glucuronate <=> G13098 + UDP (R12298, EC 2.4.1.-)
- G10558 + UDP-N-acetyl-D-glucosamine <=> G13127 + UDP (R12316, EC 2.4.1.355)
- UDP-D-glucuronate + Thomsen-Friedenreich antigen <=> UDP + Glucuronylated core 1 glycans (linear) (R12482, EC 2.4.1.135)
- UDP-D-xylose + G03532 <=> UDP + G10913 (R12637, EC 2.4.2.62)
- UDP-N-acetyl-D-glucosamine + Thomsen-Friedenreich antigen <=> UDP + G13153 (R12705)

Comment
- Same as: C00015
